Metaboloepigenetics: Interrelationships between energy metabolism and epigenetic control of gene expression
Metaboloepigenetics: Interrelationships between energy metabolism and epigenetic control of gene expression. Dallas R. Donohoe, et al. J Cell Physiol. ;227(9):3169-3177. PMC3338882, Figure 5

(A) Western blot showing pan-histone 3 acetylation (H3ac) levels in HCT116 cells grown in DMEM formulated without glucose (−Glu, left lane) or formulated with 25mM glucose (+Glu, right lane). β actin serves as the loading control. (B) A model of how glucose increases histone acetylation. First, it contributes carbons that can be incorporated into acetyl-CoA via the following pathway (denoted by thick arrows): glycolysis, PDH (pyruvate dehydrogenase), the TCA cycle and citrate shuttle, and ACL. Second, increased TCA-cycle activity increases the NADH/NAD+ ratio to inhibit SIRT1, which inhibits histone acetylation. Enzymes and metabolites that are most relevant are highlighted in blue and yellow, respectively.
